Curated chemical-gene interactions, Comparative Toxicogenomics Database
Organism: Daphnia magna

Effects on cell and tissue processes:
- the compound results in decreased cellular response to xenobiotic stimulus, in Body Regions (PMID 27376922)
- [the compound results in decreased cellular response to xenobiotic stimulus] which results in decreased export of calcein AM, in Body Regions (PMID 27376922)

Compound: verlukast (MeSH C059141)
